TRIM59: pathway-derived functional interactions
Reactome functional interaction network. Organism: Homo sapiens.

- TRIM59 is acted on by [activation, same complex, shared input] ESR1.